Automatic matches of the figure's words to Homo sapiens gene names (unchecked): ABAT, CALR, TRIM21, ALDH5A1, DECR1

Caption: Glutamate decarboxylase system and GABA shunt pathway of L. monocytogenes. Shown is the proposed model for the metabolism of GABAi in L. monocytogenes. Glui is decarboxylated to GABAi by GadD. The GABA can either be exported by GadT in exchange for another Glu or enter the GABA shunt pathway. Here GABAi donates its amino group to α-ketoglutarate via a transaminase enzyme (GABA-AT), resulting in the formation of SSA and Glui. The SSA is then oxidized to succinate by a dehydrogenase (SSDH). The incomplete TCA cycle of L. monocytogenes is shown, with the missing steps marked with an “X.” The GABA shunt pathway can provide an alternative source of succinate for the bacteria.
Paper: Functional γ-Aminobutyrate Shunt in Listeria monocytogenes: Role in Acid Tolerance and Succinate Biosynthesis. Conor Feehily, et al. Appl Environ Microbiol. 2013 Jan;79(1):74-80. PMC3536111, F1
Pathway figure: Glutamate decarboxylase system and GABA shunt pathway of L
